Reaction: (2R)-2-[adenine-3'-phospho]-(1-aminopropane) (MNXM1559489) + adenosylcob(III)yrate (MNXM877) = Coalpha-[alpha-(adenin-7-yl)]-Cobeta-adenosylcobamide (MNXM160653) + H(+) (MNXM1) + H2O (WATER)
Mass and charge balanced.
Compounds:
- (2R)-2-[adenine-3'-phospho]-(1-aminopropane) (MNXM1559489; metacycM:CPD-24493), C13H21N6O7P, charge 0, SMILES C[C@H](C[NH3+])OP(=O)([O-])O[C@H]1[C@@H](O)[C@H](N2C=NC3=C(N)N=CN=C32)O[C@@H]1CO
- adenosylcob(III)yrate (MNXM877; chebi:58504), C55H76CoN15O11, charge 0, SMILES CC1=C2N3[C@H]([C@H](CC(N)=O)[C@@]2(C)CCC(=O)[O-])[C@]2(C)[N+]4=C(C(C)=C5[N+]6=C(C=C7[N+](=C1[C@@H](CCC(N)=O)C7(C)C)[Co-2]364C[C@H]1O[C@@H](N3C=NC4=C3N=CN=C4N)[C@H](O)[C@@H]1O)[C@@H](CCC(N)=O)[C@]5(C)CC(N)=O)[C@@H](CCC(N)=O)[C@]2(C)CC(N)=O
- Coalpha-[alpha-(adenin-7-yl)]-Cobeta-adenosylcobamide (MNXM160653; seedM:cpd33274), C68H94CoN21O17P, charge -1, SMILES CC1=C2N3C(=C(CCC(N)=O)[C@]2(C)CC(N)=O)C=C2[N+]4=C(C(C)=C5N6[C@@H]7[C@H](CC(N)=O)[C@]5(C)CCC(=O)NC[C@@H](C)OP(=O)([O-])O[C@H]5[C@@H](O)[C@H](O[C@@H]5CO)[N+]5=CN(C8=NC=NC(N)=C85)[Co-3]364(C[C@H]3O[C@@H](N4C=NC5=C(N)N=CN=C54)[C@H](O)[C@@H]3O)[N+]3=C1[C@@H](CCC(N)=O)[C@](C)(CC(N)=O)[C@]73C)[C@@H](CCC(N)=O)C2(C)C
- H(+) (MNXM1; mnx:PROTON), H, charge 1, SMILES [H+]
- H2O (WATER; mnx:WATER), H2O, charge 0, SMILES [H]O[H]

The same reaction in each source database:
- MetaCyc: Coalpha-[alpha-(adenin-7-yl)]-Cobeta-adenosylcobamide + H2O => adenosylcobyrate + (2R)-2-[adenine-3'-phospho]-(1-aminopropane)

Names: adenosylcobinamide hydrolase
EC numbers: 3.5.1.90 (adenosylcobinamide hydrolase)
Source identifiers: MetaCyc RXN-22469
MetaNetX MNXR199325
